Type: synthetic organic

Targets:
sphingosine kinase 1 [SPHK1] (inhibitor, inhibition; pIC50 7.8; human; PMID 30889352)
sphingosine kinase 2 [SPHK2] (inhibitor, inhibition; pIC50 7.8; human; PMID 30889352)

Ligand: compound 49 [PMID: 30889352]